MNXR203779: reaction in the MetaNetX namespace

Reaction: diphosphate (MNXM11) + 4'-thymidylylamikacin (MNXM1412706) = dTTP (MNXM394) + amikacin (MNXM94423)
Mass and charge balanced.
Compounds:
- diphosphate (MNXM11; chebi:33019), HO7P2, charge -3, SMILES [H]OP(=O)([O-])OP(=O)([O-])[O-]
- 4'-thymidylylamikacin (MNXM1412706; chebi:233262), C32H59N7O20P, charge 3, SMILES CC1=CN([C@H]2C[C@H](O)[C@@H](COP(=O)([O-])O[C@H]3[C@H](O)[C@@H](O)[C@@H](O[C@H]4[C@H](O)[C@@H](O[C@H]5O[C@H](CO)[C@@H](O)[C@H]([NH3+])[C@H]5O)[C@H](NC(=O)[C@@H](O)CC[NH3+])C[C@@H]4[NH3+])O[C@@H]3C[NH3+])O2)C(=O)NC1=O
- dTTP (MNXM394; chebi:37568), C10H13N2O14P3, charge -4, SMILES CC1=CN([C@H]2C[C@H](O)[C@@H](COP(=O)([O-])OP(=O)([O-])OP(=O)([O-])[O-])O2)C(=O)NC1=O
- amikacin (MNXM94423; chebi:84739), C22H47N5O13, charge 4, SMILES [NH3+]CC[C@H](O)C(=O)N[C@@H]1C[C@H]([NH3+])[C@@H](O[C@H]2O[C@H](C[NH3+])[C@@H](O)[C@H](O)[C@H]2O)[C@H](O)[C@H]1O[C@H]1O[C@H](CO)[C@@H](O)[C@H]([NH3+])[C@H]1O

The same reaction in each source database:
- Rhea 83743: amikacin + dTTP = 4'-thymidylylamikacin + diphosphate
